MNXR173299: L-Rhamnose ketol-isomerase

Reaction: alpha-L-rhamnose (MNXM3536) = L-rhamnulose (MNXM731755)
Mass and charge balanced.
Compounds:
- alpha-L-rhamnose (MNXM3536; chebi:27907), C6H12O5, charge 0, SMILES C[C@@H]1O[C@@H](O)[C@H](O)[C@H](O)[C@H]1O
- L-rhamnulose (MNXM731755; chebi:17897), C6H12O5, charge 0, SMILES C[C@H](O)[C@H](O)[C@@H](O)C(=O)CO
EC numbers: 5.3.1.14 (L-rhamnose isomerase)

The same reaction in each source database:
- ModelSEED rxn15338 (L-Rhamnose ketol-isomerase; R02437): alpha-L-Rhamnose = L-Rhamnulose
